Complement C3b complex
Organism: Mus musculus
Complex Portal accession: CPX-988
Assembly: Heterodimer

A protein complex of the alternative pathway of complement activation of the innate immune system. Complement C3 precurser is activated by cleavage into C3a and C3b by C3 convertases, either C4bC2a in the classical and lectin pathways or C3(H2O)Bb, C3bBb, C3bBbC3b, C3bBbP or C3bBbC3bP in the alternative pathway. C3b acts as an opsonin and interacts with glycoproteins and carbohydrates on pathogenic or apoptotic target cell surfaces through its reactive thioester moiety. Opsonization of target cells leads to enhanced phagocytosis, lysis of target cells via membrane attack complex (CPX-6159) assembly, clearance of antibody-antigen complexes and upregulation of the adaptive response. Activation of C3b leads to an amplification cascade that generates more C3 convertase, deposits more C3b at the local site and switches C3 convertases to C5 convertases. To protect host cells from inadvertent complement activation the activation of C3b is tightly regulated by either disrupting the C3 convertases or aiding in the proteolytic degradation of C3b. Bacteria and viruses possess C3b proteases to evade the complement response.

Properties: The alternative pathway is continuously activated at a low level. C3 precursor is first processed by the removal of 4 Arg residues and spontaneous hydrolysis due to the breakdown of the internal thioester bond forms C3(H2O) (disulfide bonded P01027-PRO_0000005921 & P01027-PRO_0000005918). C3(H2O) subsequently binds factor B that is cleaved by Factor D (P03953) into 2 fragments: CFBa and CFBb. CFBb, a serine protease, then combines with complement factor C3(H2O) or C3b to generate the C3 or C5 convertases. Proteolytic cleavage of C3 to C3b is accompanied by large conformational changes that result in the exposure of cryptic binding sites required for convertase assembly and regulation. This includes a significant movement of the thioester-bond-containing domain through which C3b attaches to target surfaces.

Gene Ontology: extracellular space (GO:0005615); complement binding (GO:0001848); positive regulation of opsonization (GO:1903028); complement activation (GO:0006956); positive regulation of phagocytosis (GO:0050766); positive regulation of immune response (GO:0050778); regulation of complement activation (GO:0030449); opsonization (GO:0008228)

Components:
1. C3 processed chain (Complement C3, UniProt P01027-PRO_0000005918), 1 copy
2. C3 processed chain (Complement C3, UniProt P01027-PRO_0000005921), 1 copy

Evidence: biological system reconstruction evidence based on orthology evidence used in manual assertion (ECO:0005544)
References: PMID 27782329, PMID 6225800, PMID 15454921, PMID 26489954